GTF2H2C_2 (Homo sapiens): relations recorded in Comparative Toxicogenomics Database

GTF2H2C_2 is affected by Gold [PMID 25523186]; aflatoxin B1 [PMID 27153756]; cisplatin [PMID 27392435].